ModelSEED model template for human. Each reaction is followed by the functional roles that bring it into a model.

NADH + O2 + H+ + Bisphenol A <=> H2O + NAD + 1,2-Bis(4-hydroxyphenyl)-2-propanol (rxn04692; gapfilling)
1,2-Bis(4-hydroxyphenyl)-2-propanol <=> H2O + 4,4'-Dihydroxy-alpha-methylstilbene (rxn04694; conditional)
O2 + 4,4'-Dihydroxy-alpha-methylstilbene <=> p-Hydroxybenzaldehyde + 4'-Hydroxyacetophenone (rxn04695; conditional)
NADPH + O2 + 4'-Hydroxyacetophenone <=> H2O + NADP + 4-Hydroxyphenylacetate (rxn04701; conditional)
H2O + 4-Hydroxyphenylacetate <=> Acetate + Quinol (rxn04702; conditional)
NADH + O2 + H+ + Bisphenol A <=> H2O + NAD + 2,2-Bis(4-hydroxyphenyl)-1-propanol (rxn04693; conditional)
O2 + 2,2-Bis(4-hydroxyphenyl)-1-propanol <=> H2O + H+ + 2,2-Bis(4-hydroxyphenyl)-propanoic acid (rxn04696; gapfilling)
NADPH + O2 + H+ + p-Ethylphenol <=> H2O + NADP + 1-(4'-Hydroxyphenyl)ethanol (rxn04699; conditional)
NAD + 1-(4'-Hydroxyphenyl)ethanol <=> NADH + H+ + 4'-Hydroxyacetophenone (rxn04700; gapfilling)
Bis(4-hydroxyphenyl)methane => Bis(4-hydroxyphenyl)methanol (rxn15967; gapfilling)
Bis(4-hydroxyphenyl)methanol => 2 H+ + 4,4'-Dihydroxybenzophenone (rxn15968; gapfilling)
4,4'-Dihydroxybenzophenone => 4-Hydroxyphenyl-4-hydroxybenzoate (rxn15969; gapfilling)
H2O + 4-Hydroxyphenyl-4-hydroxybenzoate <=> H+ + 4-Hydroxybenzoate + Quinol (rxn15970; gapfilling)
NADH + O2 + H+ + 2,2-Bis(4-hydroxyphenyl)-1-propanol <=> H2O + NAD + 2,3-Bis(4-hydroxyphenyl)-1,2-propanediol (rxn04697; gapfilling)

The pathway above is Bisphenol degradation.